A compound

## Properties
* Formula: C17H14O7
* Exact mass: 330.074
* Mol weight: 330.2889

## Reactions
* Oxygen + 2 Sulochrin <=> 2 this compound + 2 H2O (R00061, EC 1.21.3.5)

Name of this compound: (-)-Bisdechlorogeodin
KEGG compound C03040

## Cross-references
* CAS: 59187-35-8
* PubChem: 5944
* ChEBI: 15391
* NIKKAJI: J659.855B
